Text mining of the figure suggests these Homo sapiens genes: APC, CTLA4, CD28, MAML1

Caption: Notch signaling on T cells. Antigen-presenting cells provide multiple signals required for full T cell activation, including MHC-peptide complex (signal 1), costimulatory/coinhibitory signals (signal 2) and signal 3 that includes cytokines and ligand-receptor interactions such as Notch signaling. Notch signaling is initiated by ligand binding to the receptor, which subsequently undergoes two successive proteolytic cleavages, leading to the intracellular release of Notch intracellular domain (NICD). Once NICD is released, it may either combine with RBPJ and other coactivators such as MAML1-3 (A) and induce transcriptional expression of downstream target genes (canonical pathway), or it may bind to NF-κB (B) in a non-RBPJ dependent manner (non-canonical pathways). The ultimate fate of the T cell will depend on the combination of these signals with Notch playing a critical role on this process. For simplification, different Notch ligands and receptors as well as additional cofactors and binding partners of NICD were not depicted. MHC, major histocompatibility complex; TCR, T cell receptor; RBPJ, recombination signal binding protein for immunoglobulin kappa j region, MAML, mastermind-like; NF-κB, nuclear factor kappa B.
Paper: Notch Signaling and Immune Regulation in Alloimmunity. Naoka Murakami, et al. Curr Transplant Rep. 2016 Dec;3(4):294-302. PMC6029864, Figure 1
Pathway figure: Notch signaling on T cells
